# URGCP
Organism: Homo sapiens
Identifier: Q8TCY9
Protein name: Up-regulator of cell proliferation

Regulation collected from pathway and interaction resources:
AR (Androgen receptor) regulates transcription of URGCP [HTRIdb; PMID 20610535]

Intercellular roles and location: intracellular, transmembrane